indolo(3,2-b)carbazole
Homo sapiens, Comparative Toxicogenomics Database, MeSH C075954

Indolo(3,2-b)carbazole results in increased expression of mRNA:
- AGR2, AREG, CEACAM6, CYP1A1, CYP1B1, DDX21, FOS, HSP90AA1, MMP1, ODC1, SLC20A1, TFRC, UGT1A6, ZKSCAN4 (PMID 18061397)
- ALOX5AP, TIPARP (PMID 18762178)
- ABCG2 (PMID 15917307)

Indolo(3,2-b)carbazole results in decreased expression of mRNA:
- FGA, FGG, GSTA2, NUDT3, OAT, PDZK1, SCAMP1 (PMID 18061397)
- ANKRD11 (PMID 18762178)

Interactions in context:
- 2-(2-amino-3-methoxyphenyl)-4H-1-benzopyran-4-one inhibits the reaction [indolo(3,2-b)carbazole results in increased expression of ABCG2 mRNA] (PMID 15917307)
- 2-(2-amino-3-methoxyphenyl)-4H-1-benzopyran-4-one inhibits the reaction [indolo(3,2-b)carbazole results in increased expression of ABCG2 protein] (PMID 15917307)
- benzyloxycarbonylleucyl-leucyl-leucine aldehyde promotes the reaction [indolo(3,2-b)carbazole results in increased expression of ABCG2 mRNA] (PMID 17077187)
- indolo(3,2-b)carbazole promotes the reaction [ABCG2 protein results in increased transport of Benzo(a)pyrene metabolite] (PMID 15917307)
- indolo(3,2-b)carbazole results in increased expression of and results in increased activity of ABCG2 protein (PMID 15917307)
- indolo(3,2-b)carbazole binds to and results in increased activity of AHR protein (PMID 15917307)
- indolo(3,2-b)carbazole inhibits the reaction [Dithiothreitol results in increased expression of DDIT3 mRNA] (PMID 27226639)
- indolo(3,2-b)carbazole inhibits the reaction [Dithiothreitol results in increased expression of FGF21 mRNA] (PMID 27226639)
- indolo(3,2-b)carbazole inhibits the reaction [Glucose results in increased expression of FGF21 mRNA] (PMID 27226639)
- indolo(3,2-b)carbazole inhibits the reaction [GW 7647 results in increased expression of FGF21 mRNA] (PMID 27226639)

Effects on cell and tissue processes:
- indolo(3,2-b)carbazole inhibits the reaction [Benzo(a)pyrene results in increased cellular response to DNA damage stimulus], in Caco-2 Cells (PMID 26856715)
- indolo(3,2-b)carbazole inhibits the reaction [Hydrogen Peroxide results in increased cellular response to DNA damage stimulus], in Caco-2 Cells (PMID 26856715)
- indolo(3,2-b)carbazole inhibits the reaction [tert-Butylhydroperoxide results in increased cellular response to DNA damage stimulus], in Caco-2 Cells (PMID 26856715)
- indolo(3,2-b)carbazole inhibits the reaction [tert-Butylhydroperoxide results in increased reactive oxygen species biosynthetic process], in Caco-2 Cells (PMID 26856715)
